Organism: Gloeobacter violaceus (strain ATCC 29082 / PCC 7421)

Sub-pathway: (R)-lactate from methylglyoxal
Step 2 of 2: Hydroxyacylglutathione hydrolase, gene gloB (gll3339), UniProt Q7NG34, EC 3.1.2.6
  an S-(2-hydroxyacyl)glutathione + H2O = a 2-hydroxy carboxylate + glutathione + H(+) [RHEA:21864]
  Cofactors: Zn(2+)
  Evidence for the pathway: by sequence model

Pathway: methylglyoxal degradation (secondary metabolite metabolism) in Gloeobacter violaceus (strain ATCC 29082 / PCC 7421).
